Regulator: DDX17 (DEAD-box helicase 17)
Species: Homo sapiens
Database: CollecTRI2
Regulator class: transcription cofactor
Content: signed links from curated resources and from text mining of abstracts (ExTRI2); counts in brackets are statements of an increase or a decrease

Activated targets (31):
- APP (amyloid beta precursor protein): ExTRI2; PMID 37239217
- BACE1 (beta-secretase 1): ExTRI2; PMID 37239217
- BRCA2 (BRCA2 DNA repair associated): ExTRI2; PMID 18765668
- CCND1 (cyclin D1): ExTRI2; PMID 26569340, 17699760
- CDC42 (cell division cycle 42): ExTRI2; PMID 33416138
- CDKN1A (cyclin dependent kinase inhibitor 1A): ExTRI2 (2 up, 2 down); PMID 17699760, 24019961, 17403527
- CREB1 (cAMP responsive element binding protein 1): ExTRI2; PMID 29100333
- CSF1 (colony stimulating factor 1): ExTRI2 (3 up, 0 down); PMID 24019961
- CTNNB1 (catenin beta 1): ExTRI2 (4 up, 0 down); PMID 28259822, 37449526, 20589163
- CYBRD1 (cytochrome b reductase 1): ExTRI2; PMID 36593242
- EGFR (epidermal growth factor receptor): ExTRI2 (2 up, 0 down); PMID 36385375
- ERAL1 (Era like 12S mitochondrial rRNA chaperone 1): ExTRI2; PMID 11250900
- ESR1 (estrogen receptor 1): ExTRI2 (4 up, 2 down); PMID 19995069, 27510756, 18631126, 21479421, 20589163, 19718048
- FOSL1 (FOS like 1, AP-1 transcription factor subunit): ExTRI2; PMID 17699760
- GRM5 (glutamate metabotropic receptor 5): ExTRI2; PMID 33394235
- HSPA4 (heat shock protein family A (Hsp70) member 4): ExTRI2; PMID 30721563
- IL18 (interleukin 18): ExTRI2; PMID 34860583
- JUN (Jun proto-oncogene, AP-1 transcription factor subunit): ExTRI2; PMID 17699760
- MAGEA6 (MAGE family member A6): ExTRI2; PMID 36273228
- MDM2 (MDM2 proto-oncogene): ExTRI2; PMID 20663877
- MIR345 (microRNA 345): ExTRI2 (2 up, 0 down); PMID 27301285
- MYC (MYC proto-oncogene, bHLH transcription factor): ExTRI2; PMID 17699760
- MYL9 (myosin light chain 9): ExTRI2; PMID 36273228
- NFAT5 (nuclear factor of activated T cells 5): ExTRI2 (2 up, 0 down); PMID 22266867
- NLRC4 (NLR family CARD domain containing 4): ExTRI2 (2 up, 0 down); PMID 34860583, 34860580
- PDIA4 (protein disulfide isomerase family A member 4): ExTRI2 (2 up, 0 down); PMID 37720188
- PXN-AS1 (PXN antisense RNA 1): ExTRI2; PMID 34626132
- SOX2 (SRY-box transcription factor 2): ExTRI2; PMID 36417870
- TAS2R64P (taste 2 receptor member 64, pseudogene): ExTRI2; PMID 11250900
- TP53 (tumor protein p53): ExTRI2 (2 up, 1 down); PMID 24327010, 19995069, 18631126, 20589163, 23991369, 23639512
- ZWINT (ZW10 interacting kinetochore protein): ExTRI2; PMID 35784274

Repressed targets (12):
- KLF4 (KLF transcription factor 4): ExTRI2 (0 up, 2 down); PMID 31653828
- SFRP4 (secreted frizzled related protein 4): ExTRI2; PMID 37449526
- MMP2 (matrix metallopeptidase 2): ExTRI2; PMID 31653828
- CLDN1 (claudin 1): ExTRI2; PMID 33416138
- HSPA1A (heat shock protein family A (Hsp70) member 1A): ExTRI2; PMID 30721563
- BECN1 (beclin 1): ExTRI2 (0 up, 3 down); PMID 27301285
- NOTCH1 (notch receptor 1): ExTRI2; PMID 35457181
- FAS (Fas cell surface death receptor): ExTRI2; PMID 35533489
- ACACA (acetyl-CoA carboxylase alpha): ExTRI2; PMID 35533489
- CDH1 (cadherin 1): ExTRI2; PMID 31653828
- SCD (stearoyl-CoA desaturase): ExTRI2; PMID 35533489
- AQP4 (aquaporin 4): ExTRI2; PMID 34038017

Targets with no sign in the literature, given a positive sign by the database's default rules (20):
- PROM1 (prominin 1): ExTRI2; PMID 26569340
- PLCG2 (phospholipase C gamma 2): ExTRI2; PMID 9778529
- KANK1 (KN motif and ankyrin repeat domains 1): ExTRI2; PMID 32141542
- HRAS (HRas proto-oncogene, GTPase): ExTRI2; PMID 1598201
- MYOD1 (myogenic differentiation 1): ExTRI2; PMID 18631126, 17011493
- SRC (SRC proto-oncogene, non-receptor tyrosine kinase): ExTRI2; PMID 26007235
- MIR145 (microRNA 145): ExTRI2; PMID 22876303
- GSK3B (glycogen synthase kinase 3 beta): ExTRI2; PMID 24275493
- CD44 (CD44 molecule (IN blood group)): ExTRI2; PMID 12138182
- CADM2 (cell adhesion molecule 2): ExTRI2; PMID 38023219
- SQSTM1 (sequestosome 1): ExTRI2; PMID 26007235
- MBNL1 (muscleblind like splicing regulator 1): ExTRI2; PMID 37882878
- ATF7 (activating transcription factor 7): ExTRI2; PMID 34015936
- MUC15 (mucin 15, cell surface associated): ExTRI2; PMID 26569340
- RUNX2 (RUNX family transcription factor 2): ExTRI2; PMID 18631126
- CASP9 (caspase 9): ExTRI2; PMID 34779408
- EREG (epiregulin): ExTRI2; PMID 24275493
- DNAH8 (dynein axonemal heavy chain 8): ExTRI2; PMID 31851931
- AGO2 (argonaute RISC catalytic component 2): ExTRI2; PMID 27478153
- NME7 (NME/NM23 family member 7): ExTRI2; PMID 12095989
